Organisms with evidence: Sinopodophyllum hexandrum
Source: MetaCyc

Steps:
1. (-)-yatein + 2-oxoglutarate + oxygen => (-)-deoxypodophyllotoxin + succinate + CO2 + H2O (EC 1.14.20.8)
   enzyme: (-)-deoxypodophyllotoxin synthase, gene not recorded; cofactors: Fe2+
   enzyme: (-)-deoxypodophyllotoxin synthase [Sinopodophyllum hexandrum], encoded by 2-ODD
2. (-)-deoxypodophyllotoxin + oxygen + a reduced [NADPH-hemoprotein reductase] => (-)-4'-demethyl-deoxypodophyllotoxin + formaldehyde + H2O + an oxidized [NADPH-hemoprotein reductase] (EC 1.14.13.M16)
   enzyme: (-)-deoxypodophyllotoxin oxidative demethylase, gene not recorded
   enzyme: (-)-deoxypodophyllotoxin oxidative demethylase [Sinopodophyllum hexandrum], encoded by CYP71BE54
3. (-)-4'-demethyl-deoxypodophyllotoxin + oxygen + a reduced [NADPH-hemoprotein reductase] => (-)-4'-demethyl-epipodophyllotoxin + H2O + an oxidized [NADPH-hemoprotein reductase] (EC 1.14.14.132)
   enzyme: (-)-4'-desmethyl-deoxypodophyllotoxin hydroxylase [Sinopodophyllum hexandrum], encoded by CYP82D61 (L7T723)

Genes (3): 2-ODD, CYP71BE54, CYP82D61

The pathway described above is: (-)-4'-demethyl-epipodophyllotoxin biosynthesis

Identifier: PWY-7749
Synonyms: etoposide aglycone biosynthesis; (-)-4'-desmethyl-epipodophyllotoxin biosynthesis
Pathway class: Lignan Biosynthesis
Linked pathways: (-)-yatein -> yatein biosynthesis I
Expected taxonomic range: Magnoliopsida
Expected taxonomic range: Magnoliopsida
